ginsenoside Rg5
Rattus norvegicus, Comparative Toxicogenomics Database, MeSH C572381

Ginsenoside Rg5 results in decreased activity of protein:
- Hif1a (PMID 29298510)

Ginsenoside Rg5 results in increased expression of:
- Nos3 (PMID 29298510)
